BRCAness as a Biomarker of Susceptibility to PARP Inhibitors in Glioblastoma Multiforme
BRCAness as a Biomarker of Susceptibility to PARP Inhibitors in Glioblastoma Multiforme. Mary-Ann Xavier, et al. Biomolecules. 2021 Aug;11(8):1188. PMC8394995, F2

BRCAness phenotype in GBM that leads to impairment of the homologous recombination repair (HR) and PARPi sensitivity. (a) The mutated isocitrate dehydrogenase (IDH) enzyme results in the newly acquired ability to produce the oncometabolite 2-hydroxyglutarate (2HG) that inhibits lysine-specific demethylase 4A/B (KDM4A/B), which removes methyl (Me) groups from histones (H). In turn, the methylated histones will hinder the interaction of P53 binding protein 1 (53BP1) with double-strand breaks (DSB) and HR repair. (b) The overexpression of epidermal growth factor receptor (EGFR) or the constitutively active EGFR variant III (EGFR vIII) will lead to activation of the PI3K/Akt/mTOR pathway and consequently the activation of DNA-dependent protein kinase catalytic subunit (DNA-PKcs) that will inactivate ATM through phosphorylation. (c) PTEN transported to the nucleus induces the transcription of RAD51, an important component of the HR. In GBMs where PTEN is mutated or null, the transcription of RAD51 is reduced, and the HR is impaired. (d) MYC protooncogene directly suppresses the expression of CDK18 through interaction with its promoter that is responsible for activating the ATR through phosphorylation. ATR is an important component of HR. (e) ERβ is a cytoplasmatic receptor that suppresses the transcription of different components of the HR, such as RAD51, ATM, and ATR. IDH: isocitrate dehydrogenase; TCA: tricarboxylic acid cycle; KG: alpha-ketoglutarate; 2HG: 2-hydroxyglutarate; KDM4A/B: lysine-specific demethylase 4A/B; H: histone; EGFR: epidermal growth factor receptor; EGFR vIII: EGFR variant III; DNA-PKcs: DNA-dependent protein kinase catalytic subunit; ATM: ataxia telangiectasia mutated; PTEN: phosphatase and tensin homolog; EF2: transcription factor 2; ATR: ataxia telangiectasia and Rad3-related; ERβ: estrogen receptor beta.

Automatic matches of the figure's words to Homo sapiens gene names (unchecked): VILL, VIL1, EGFR, KDM4B, KDM4A, MYC, CDK18, MTOR, ATR, ATM, RAD51, PTEN, E2F1
